Caption: Diagram of the nicotinamide adenine dinucleotide phosphate-malic enzyme (NADP-ME) biosynthetic pathway of C4 photosynthesis (adapted from []). In the mesophyll cells, CO2 is converted to HCO3− catalyzed by carbonic anhydrase (CA) and fixed into the four-carbon acid, oxaloacetate (OAA), by phosphoenolpyruvate carboxylase (PEPC). Phosphorylation of PEPC is carried out by PEPC kinase (PPCK). The OAA generated by PEPC is then reduced to malate by the NADP-malate dehydrogenase (NADP-MDH) or trans-aminated to aspartate. The resultant C4 acids, malate and aspartate, are transported to the bundle sheath and then decarboxylated in the vicinity of Rubisco to release CO2 and pyruvate. Pyruvate is transported back to mesophyll cells to regenerate PEP by pyruvate orthophosphate dikinase (PPDK), while CO2 enters the Calvin–Benson–Bassham cycle and is fixed by ribulose-1,5-bisphosphate carboxylase (Rubisco). Activation and inactivation of PPDK is catalyzed by PPDK regulatory protein (PPDK-RP).
Paper: Genetic Diversity of C4 Photosynthesis Pathway Genes in Sorghum bicolor (L.). Yongfu Tao, et al. Genes (Basel). 2020 Jul;11(7):806. PMC7397294, F1
Pathway figure: Nicotinamide adenine dinucleotide phosphate-malic enzyme (NADP-ME) biosynthetic pathway of C4 photosynthesis (adapted from )
